A drug

Properties:
* Formula: C6426H9914N1686O2032S46
* Exact mass: 144685.1419
* Mol weight: 144774.62
* Type: Peptide Monoclonal antibody
* Sequence: (Heavy chain) QVQLVQSGAE VKKPGASVKV SCKASGFSFS SGYYMAWVRQ APGQGLEWMG LIGVGSGSLW YAQKFQGRVT MTRDTSTSTV YMELSSLRSE DTAVYYCARH FALSDPFNLW GQGTLVTVSS ASTKGPSVFP LAPCSRSTSE STAALGCLVK DYFPEPVTVS WNSGALTSGV HTFPAVLQSS GLYSLSSVVT VPSSSLGTKT YTCNVDHKPS NTKVDKRVES KYGPPCPPCP APEFLGGPSV FLFPPKPKDT LMISRTPEVT CVVVDVSQED PEVQFNWYVD GVEVHNAKTK PREEQFNSTY RVVSVLTVLH QDWLNGKEYK CKVSNKGLPS SIEKTISKAK GQPREPQVYT LPPSQEEMTK NQVSLTCLVK GFYPSDIAVE WESNGQPENN YKTTPPVLDS DGSFFLYSRL TVDKSRWQEG NVFSCSVMHE ALHNHYTQKS LSLSLG (Light chain) EIVLTQSPDF QSVTPKEKVT ITCQASESID SYLLWYQQKP DQSPKLLIKQ ASTLASGVPS RFSGSGSGTD FTLTINSLEA EDAATYYCQN YYDISSNDFG GGTKVEIKRT VAAPSVFIFP PSDEQLKSGT ASVVCLLNNF YPREAKVQWK VDNALQSGNS QESVTEQDSK DSTYSLSSTL TLSKADYEKH KVYACEVTHQ GLSSPVTKSF NRGEC (Disulfide birdge: H22-H97, H134-L215, H147-H203, H226-H'226, H229-H'229, H261-H321, H367-H425, H'22-H'97, H'134-L'215, H'147-H'203, H'261-H'321, H'367-H'425, L23-L88, L135-L195, L'23-L'88, L'135-L'195)

Efficacy:
* Anti-inflammatory

Targets:
* CD200R

Name of this drug: Ucenprubart (USAN)
KEGG drug D12603

Classification:
* Target-based classification of drugs > Cell surface molecules and ligands > Other cell surface molecules > Other > CD200R

Comment:
* Treatment of autoimmune and allergic diseases

Cross-references:
* CAS: 2414559-57-0
* PubChem: 497621016
